MNXR182492: RXNQT-4233.c

Reaction: 22-hydroxydocosanoate (MNXM6761) = docosanoate (MNXM7102)
Not balanced or not checked.
Compounds:
- 22-hydroxydocosanoate (MNXM6761; chebi:76304), C22H43O3, charge -1, SMILES O=C([O-])CCCCCCCCCCCCCCCCCCCCCO
- docosanoate (MNXM7102; chebi:23858), C22H43O2, charge -1, SMILES CCCCCCCCCCCCCCCCCCCCCC(=O)[O-]

The same reaction in each source database:
- ModelSEED rxn37845 (RXNQT-4233.c): Docosanoate = 22-Hydroxydocosanoate
